Cumulative HLA class I and APM defects across gliomas from TCGA
The possibility of cancer immune editing in gliomas. A critical review. Víctor A. Arrieta, et al. Oncoimmunology. 2018;7(7):e1445458. PMC5993488, Figure 2b

Cumulative HLA class I and APM defects across gliomas from TCGA. (A) 213/396 GBM and (B) 166/511 LGG samples were found to have alterations in the formation of the HLA class I peptide complex that enable glioma cells to escape immune recognition by CD8+ T-cells. (C) Highlighted in red are the components showing different types of alterations in antigen processing and presentation ranging from defects in the IFN-γ pathway (JAK1, JAK2, STAT1) and the HLA class I enhanceosome (NLRC5, CIITA, IRF1, RFX5, RFXANK, RFXAP, X2BP, NF-Y) that mediate the transcriptional activation of HLA class I genes; PSME1, PSME2, PSME3 genes coding for the alpha, beta, and gamma subunits that make up the proteasome activator complex PA28 for peptide generation; ERAP1 and ERAP2 that trim longer precursor of antigenic peptides; HSPA and HSPC that chaperones the peptides to their loading on the MHC class I in the endoplasmic reticulum; and TAP1, TAP2, TAPBP, calreticulin, calnexin, PDIA3, β2-microglobulin and HLA class I genes that participate in the formation of the MHC class I peptide complex.

Candidate Homo sapiens genes, from OCR of the figure and alias matching: HSPA2, ATF2, CD8B, HSPA4, CD8A, HSPA1B, CREB1, HSPA4L, HSPA1A, HYOU1, HSPA1L, CIITA, HSPA12A, PSMA7, HSPH1, HSPA12B, HSPA13, CREB3L2, IFNA1, IRF1, ATF1, TAPBP, TAP2, PDIA3, HSPA8, HSPA9, HSPA14, CREM, CREB3L4, HSPA5, CREB3, JAK2, PSMB9, CREB3L3, PSMB8, ERAP2, HSPA6, NFYA, PSME1, CREB5, CREB3L1
